Wound Healing in Development
Wound Healing in Development. Yun-Shain Lee, et al. Birth Defects Res C Embryo Today. ;96(3):213-222. PMC3678537, F2

In the canonical Wnt/β-catenin pathway (shaded grey), the signal is transduced through Dishevelled (Dvl) upon Wnt protein binding to its receptor Frizzled (Fz). The activation of Dvl leads to disassemble of the destruction complex consisting axin, adenomatous polyposis coli (APC), and GSK3β, which results in the accumulation of β-catenin in the cytoplasm and nuclear translocation. After nuclear translocation, β-catenin interacts with transcription factors TCF/LEF to regulate target gene expression. Additional crosstalk between the Wnt/β-catenin and TGF-β signaling pathways as well as Wnt/β-catenin with other transcription factor, such as Hif-1α controls cellular events essential in organ morphogenesis and wound repair during late fetal and postnatal stages. In contrast, the non-canonical Wnt/PCP signaling (shaded yellow) leads to the reorganization of actin cytoskeleton via the activation of Rho family of small GTPases (RhoA and Rac1) and their downstream protein kinases (JNK or Rho associated kinase (ROCK)). This signaling mechanism regulates polarized cell movement and establishes planar cell polarity (PCP) that are essential for epidermal wound repair, neural tube closure, and cochlea hair cell polarity during early phase of fetal development.

Candidate Homo sapiens genes, from OCR of the figure and alias matching: CTNNB1, RAC1, RHOA, APC, GSK3B, CAT
Candidate Mus musculus genes, from OCR of the figure and alias matching: pcp, Ctnnb1, Rac1, Rhoa, Apc, Gsk3b, Cat, Smad2, Hif1a
